A KEGG ortholog group

Reactions catalysed
- Feruloyl-CoA + 16-Hydroxypalmitate <=> CoA + 16-Feruloyloxypalmitate (R09106)

Pathways
- Cutin, suberine and wax biosynthesis (map00073)

Functional classification
- Enzymes > 2. Transferases > 2.3  Acyltransferases > 2.3.1  Transferring groups other than aminoacyl groups > 2.3.1.188  this ortholog

The ortholog described above: omega-hydroxypalmitate O-feruloyl transferase
KEGG ortholog K15400
Symbol: HHT1
EC: 2.3.1.188

Genes in model organisms
- Arabidopsis thaliana (thale cress): AT1G03390, DCF, RWP1, FACT
- Oryza sativa japonica (Japanese rice): 4350569, 9266238

References
- Molina I et al. Identification of an Arabidopsis feruloyl-coenzyme A transferase required for suberin synthesis. Plant Physiol 151:1317-28 (2009) doi:10.1104/pp.109.144907
